Caption: Host metabolic pathways influenced by gut microbiota and metabolites including SCFAs, Fiaf inhibition, bile acid metabolism, intestinal mucosal barrier and host inflammatory pathway
Paper: A review on gut microbiota: a central factor in the pathophysiology of obesity. A. L. Cunningham, et al. Lipids Health Dis. 2021;20:65. PMC8262044, F2
Pathway figure: Review on gut microbiota: a central factor in the pathophysiology of obesity
